Ligand: ProstaglandinF2a (made or released through AKR1B1)
Organism: Homo sapiens

Receptors in cell-cell communication lists:
1. PTGFR (Prostaglandin F2-alpha receptor): listed by CellPhoneDB v5; Signaling by Prostaglandin; ligand-receptor